scn1bb (ZFIN:ZDB-GENE-090408-1)
GO-CAM causal activity model. Organism: Danio rerio.

Annotated activities:
- scn1bb acts causally upstream of or within sodium ion transport [PMID 19020043]
- scn1bb acts causally upstream of or within cell adhesion [PMID 19020043]
- scn1bb has voltage-gated sodium channel activity [PMID 19020043]
Other statements:
- scn1bb (located in myelin sheath) [PMID 19020043]
- scn1bb (located in neuronal cell body) [PMID 19020043]